A KEGG ortholog group

Pathways
* Virion - Bacteriophages T4 and T7 (map03259)

Functional classification
* KEGG Orthology (KO) > Brite Hierarchies > Viral protein families > Viral proteins
* Viral proteins > dsDNA viruses (phages) > Escherichia phage

Name of this ortholog: Straboviridae baseplate wedge protein Gp11
KEGG ortholog K26781
Symbol: gp11

Cross-references
* TC: 1.K.1.1.1

References
* Prilipov AG et al. Nucleotide sequences of bacteriophage T4 genes 9, 10 and 11. Nucleic Acids Res 17:3303 (1989) PMID:2726468
* Leiman PG et al. Three-dimensional rearrangement of proteins in the tail of bacteriophage T4 on infection of its host. Cell 118:419-29 (2004) doi:10.1016/j.cell.2004.07.022
